MNXR202072: lipid IVA palmitoyltransferase

Reaction: a 2-acyl-sn-glycero-3-phosphocholine (MNXM1108087) + a lipid IVB (MNXM1561214) = a lipid IVA (MNXM1133692) + a 1,2-diacyl-sn-glycero-3-phosphocholine (MNXM1364390)
Not balanced or not checked.
EC numbers: 2.3.1.251 (lipid IVA palmitoyltransferase)

The same reaction in each source database:
- Rhea 74279: a lipid IVA + a 1,2-diacyl-sn-glycero-3-phosphocholine = a lipid IVB + a 2-acyl-sn-glycero-3-phosphocholine
